Automatic matches of the figure's words to Homo sapiens gene names (unchecked): LAT, INS, POLE

Caption: Top: The illustration of critical brain regions for amyloid and tau biomarkers that show the strongest association between cognitive decline and harmonic power in GLM. The size and color of each node stand for the magnitude and sign of the slope in GLM. Bottom: The ranking of the SUVR degree of the identified brain regions in the brain.
Paper: Characterizing the Propagation Pathway of Neuropathological Events of Alzheimer’s Disease Using Harmonic Wavelet Analysis. Jiazhou Chen, et al. Med Image Anal. ;79:102446-102446. PMC9156568, F15
Pathway figure: Characterizing the Propagation Pathway of Neuropathological Events of Alzheimer’s Disease Using Harmonic Wavelet Analysis
